MNXR99753: Alpha-(1,3)-fucosyltransferase

Reaction: GDP (MNXM1103285) + (Gal)3 (Glc)1 (GlcNAc)2 (LFuc)2 (Cer)1 (MNXM9474) = VI2Fuc-nLc6 (MNXM1104483) + GDP-L-fucose (MNXM1364175)
Not balanced or not checked.

The same reaction in each source database:
- BiGG FUT94g (Alpha-(1,3)-fucosyltransferase): GDP C10H12N5O11P2 + H+ + (Gal)3 (Glc)1 (GlcNAc)2 (LFuc)2 (Cer)1 = VI2Fuc-nLc6 + GDP-L-fucose
